EC 1.14.13.24: 3-hydroxybenzoate 6-monooxygenase

Other names: 3-hydroxybenzoate 6-hydroxylase; 3-hydroxybenzoic acid-6-hydroxylase
Class: Oxidoreductases (EC 1.-.-.-) > Acting on paired donors, with incorporation or reduction of molecular oxygen. The oxygen incorporated need not be derived from O2 (EC 1.14.-.-) > With NADH or NADPH as one donor, and incorporation of one atom of oxygen (EC 1.14.13.-)
Reaction catalysed:
- 3-hydroxybenzoate + NADH + O2 + H(+) = 2,5-dihydroxybenzoate + NAD(+) + H2O
Rhea reactions: 3-hydroxybenzoate + NADH + O2 + H(+) = 2,5-dihydroxybenzoate + NAD(+) + H2O (RHEA:22692)
Comments:
- Also acts on a number of analogs of 3-hydroxybenzoate substituted in the 2, 4, 5 and 6 positions.
- NADPH can act instead of NADH, more slowly.
Cofactors recorded on its proteins: FAD (6)
Pathways recorded on its proteins:
- Xenobiotic degradation (6)

Swiss-Prot proteins (6 in 5 organisms):
- Aquipseudomonas alcaligenes (Pseudomonas alcaligenes): xlnD (Q9F131), hbzD (Q0QFQ1)
- Corynebacterium glutamicum (strain ATCC 13032 / DSM 20300 / JCM 1318 / BCRC 11384 / CCUG 27702 / LMG 3730 / NBRC 12168 / NCIMB 10025 / NRRL B-2784 / 534): Cgl3026 (Q8NLB6)
- Klebsiella oxytoca: mhbM (Q5EXK1)
- Polaromonas naphthalenivorans (strain CJ2): nagX (Q3S4B7)
- Rhodococcus jostii (strain RHA1): RHA1_ro01869 (Q0SFK6)
